Metabotropic glutamate receptor group II pathway
Source: PANTHER, through Pathway Commons. Organism: Homo sapiens.
These relations were computed from reaction records, so a cited paper may support only one of the underlying steps.

Relations between its molecules:
3',5'-cyclic AMP affects PRKACA [PMID 17369818, 18784251, 18799465]; PRKACB, PRKAR1A, PRKAR1B [PMID 17369818, 18784251]; PRKACG, PRKAR2A, PRKAR2B, PRKX.
calcium(2+) affects SNAP23 [PMID 18692471, 21762455, 23613522, 24319447, 25083866]; SNAP25, SNAP29, STX1A, STX1B, VAMP1, VAMP2, VAMP3, VAMP8.
glutamate(2-) affects GNAI1, GNAI2, GNAI3, GNAO1, GNAT2, GNB1, GNB2, GNB3, GNB4, GNB5, GNG10, GNG11, GNG3, GNG4, GNG5, GNG7, GNG8, GNGT2, GRM2, GRM3.
GTP(4-) affects ADCY10.
Each of GNAI1, GNAI2, GNAI3, GNAO1, GNAT2, GNB1, GNB2, GNB3, GNB4, GNB5, GNG10, GNG11, GNG3, GNG4, GNG5, GNG7, GNG8, GNGT2 changes the state of ADCY10.
Each of PRKACA, PRKACB, PRKACG changes the state of CACNA1A, CACNA1B, CACNA1E; CACNB1 [PMID 10433257].
Each of PRKAR1A, PRKAR1B, PRKAR2A, PRKAR2B, PRKX changes the state of CACNA1A, CACNA1B, CACNA1E, CACNB1.
ATP(4-) is consumed under control of ADCY10, ADCY7 [PMID 1427768, 1677768, 2001286, 2114169, 3104109, 6328915 and 32 more]; ADCY2 [PMID 1677768, 2001286, 2114169, 3104109, 6328915, 7589461 and 19 more]; GRM2, GRM3.
ATP(4-) is used to produce 3',5'-cyclic AMP.
Each of ADCY10, ADCY2, ADCY7 controls production of 3',5'-cyclic AMP [PMID 7814360, 12834807, 14734786].
Each of GRM2, GRM3 controls production of 3',5'-cyclic AMP.
Found in complexes with one another: GNAI1, GRM2 [PMID 14734786].
Found in complexes with one another: GNAI2, GRM2 [PMID 14734786].
Found in complexes with one another: GNAI3, GRM2.
Found in complexes with one another: GNAO1, GRM2.
Found in complexes with one another: GNAT2, GRM2.
Found in complexes with one another: GNB1, GRM2.
Found in complexes with one another: GNB2, GRM2.
Found in complexes with one another: GNB3, GRM2 [PMID 14734786].
Found in complexes with one another: GNB4, GRM2.
Found in complexes with one another: GNB5, GRM2 [PMID 14734786].
Found in complexes with one another: GNG10, GRM2.
Found in complexes with one another: GNG11, GRM2.
Found in complexes with one another: GNG3, GRM2.
Found in complexes with one another: GNG4, GRM2.
Found in complexes with one another: GNG5, GRM2.
Found in complexes with one another: GNG7, GRM2.
Found in complexes with one another: GNG8, GRM2.
Found in complexes with one another: GNGT2, GRM2 [PMID 14734786].
Found in complexes with one another: GNAI1, GRM3 [PMID 14734786].
Found in complexes with one another: GNAI2, GRM3 [PMID 14734786].
Found in complexes with one another: GNAI3, GRM3.
Found in complexes with one another: GNAO1, GRM3.
Found in complexes with one another: GNAT2, GRM3.
Found in complexes with one another: GNB1, GRM3.
Found in complexes with one another: GNB2, GRM3.
Found in complexes with one another: GNB3, GRM3 [PMID 14734786].
Found in complexes with one another: GNB4, GRM3.
Found in complexes with one another: GNB5, GRM3 [PMID 14734786].
Found in complexes with one another: GNG10, GRM3.
Found in complexes with one another: GNG11, GRM3.
Found in complexes with one another: GNG3, GRM3.
Found in complexes with one another: GNG4, GRM3.
Found in complexes with one another: GNG5, GRM3.
Found in complexes with one another: GNG7, GRM3.
Found in complexes with one another: GNG8, GRM3.
Found in complexes with one another: GNGT2, GRM3 [PMID 14734786].

Genes (44): ADCY10, ADCY2, ADCY7, CACNA1A, CACNA1B, CACNA1E, CACNB1, GNAI1, GNAI2, GNAI3, GNAO1, GNAT2, GNB1, GNB2, GNB3, GNB4, GNB5, GNG10, GNG11, GNG3, GNG4, GNG5, GNG7, GNG8, GNGT2, GRM2, GRM3, PRKACA, PRKACB, PRKACG, PRKAR1A, PRKAR1B, PRKAR2A, PRKAR2B, PRKX, SNAP23, SNAP25, SNAP29, STX1A, STX1B, VAMP1, VAMP2, VAMP3, VAMP8
Small molecules (5): 3',5'-cyclic AMP; ATP(4-); GTP(4-); calcium(2+); glutamate(2-)